Pdpn (MGI:MGI:103098)
GO-CAM causal activity model. Organism: Mus musculus.

Annotated activities:
- Pdpn acts causally upstream of or within not water transport [direct assay: PMID 9651190]
- Pdpn acts causally upstream of or within lung alveolus development (results in development of left lung alveolar system) [mutant phenotype: PMID 16869965]
- Pdpn acts causally upstream of or within cell-cell adhesion [mutant phenotype: PMID 16869965]
- Pdpn acts causally upstream of or within cell adhesion [sequence orthology: GO_REF:0000008]
- Pdpn acts causally upstream of or within positive regulation of cell migration [sequence orthology: GO_REF:0000008]
- Pdpn acts causally upstream of or within lymphangiogenesis (results in formation of anatomical entity lymphatic vessel) [mutant phenotype: PMID 12853470]
- Pdpn acts causally upstream of or within signal transduction (occurs in lung) [mutant phenotype: PMID 16869965]
- Pdpn acts causally upstream of or within tube morphogenesis [sequence orthology: GO_REF:0000008]
- Pdpn acts causally upstream of or within positive regulation of cell motility (occurs in lung) [mutant phenotype: PMID 16869965]
- Pdpn acts causally upstream of or within cell population proliferation (occurs in left lung alveolar system) [mutant phenotype: PMID 16869965]
- Pdpn acts causally upstream of or within lung development [mutant phenotype: PMID 12654292]
- Pdpn acts causally upstream of or within regulation of G1/S transition of mitotic cell cycle [mutant phenotype: PMID 16869965]
- Pdpn acts causally upstream of or within prostaglandin metabolic process (occurs in lung) [mutant phenotype: PMID 16869965]
- Pdpn has not water channel activity [direct assay: PMID 9651190]
- Pdpn has not water transmembrane transporter activity [direct assay: PMID 9651190]
Other statements:
- Pdpn (located in external side of plasma membrane (part of lymph node)) [direct assay: PMID 23180825]
- Pdpn (located in plasma membrane) [direct assay: PMID 9632596]